Reaction: (S)-4-amino-5-oxopentanoate + NADP(+) + a tRNAglu = L-Glutamyl-tRNA(Glu) + NADPH
Not balanced or not checked.
Compounds:
- (S)-4-amino-5-oxopentanoate (MNXM1453; chebi:57501), C5H9NO3, charge 0, SMILES [NH3+][C@H](C=O)CCC(=O)[O-]
- NADP(+) (MNXM5; chebi:58349), C21H25N7O17P3, charge -3, SMILES NC(=O)C1=CC=C[N+]([C@@H]2O[C@H](COP(=O)([O-])OP(=O)([O-])OC[C@H]3O[C@@H](N4C=NC5=C4N=CN=C5N)[C@H](OP(=O)([O-])[O-])[C@@H]3O)[C@@H](O)[C@H]2O)=C1
- a tRNAglu (MNXM90886; metacycM:GLT-tRNAs), C28H34N11O21P3*, charge -3, SMILES [*]OP(=O)([O-])OC[C@H]1O[C@@H](N2C=CC(N)=NC2=O)[C@H](O)[C@@H]1OP(=O)([O-])OC[C@H]1O[C@@H](N2C=CC(N)=NC2=O)[C@H](O)[C@@H]1OP(=O)([O-])OC[C@H]1O[C@@H](N2C=NC3=C(N)N=CN=C32)[C@H](O)[C@@H]1O
- L-Glutamyl-tRNA(Glu) (MNXM731035; keggC:C02987), C25H36N6O19P2*2, charge 0, SMILES [*][C@@H]1O[C@H](CO)[C@@H](OP(=O)(O)OC[C@H]2O[C@@H]([*])[C@H](O)[C@@H]2OP(=O)(O)OC[C@H]2O[C@@H](N3C=NC4=C3N=CN=C4N)[C@H](OC(=O)[C@@H](N)CCC(=O)O)[C@@H]2O)[C@H]1O
- NADPH (MNXM738702; chebi:57783), C21H26N7O17P3, charge -4, SMILES NC(=O)C1=CN([C@@H]2O[C@H](COP(=O)([O-])OP(=O)([O-])OC[C@H]3O[C@@H](N4C=NC5=C4N=CN=C5N)[C@H](OP(=O)([O-])[O-])[C@@H]3O)[C@@H](O)[C@H]2O)C=CC1

The same reaction in each source database:
- KEGG: L-Glutamyl-tRNA(Glu) + NADPH + H+ <=> (S)-4-Amino-5-oxopentanoate + tRNA(Glu) + NADP+

Names: L-glutamate-semialdehyde: NADP+ oxidoreductase (L-glutamyl-tRNA(Glu)-forming); glutamyl-tRNA reductase
EC numbers: 1.2.1.70 (glutamyl-tRNA reductase)
Source identifiers: KEGG R04109
MetaNetX MNXR145077
